A KEGG ortholog group

Functional classification:
KEGG Orthology (KO) > Not Included in Pathway or Brite > Unclassified: metabolism > Enzymes with EC numbers
Enzymes > 1. Oxidoreductases > 1.5  Acting on the CH-NH group of donors > 1.5.98  With other, known, physiological acceptors > 1.5.98.3  coenzyme F420:methanophenazine dehydrogenase

The ortholog described above: F420H2 dehydrogenase subunit L
KEGG ortholog K22167
Symbol: fpoL
EC: 1.5.98.3

Cross-references:
COG: COG1009
TC: 3.D.9.1

References:
Baumer S et al. The F420H2 dehydrogenase from Methanosarcina mazei is a Redox-driven proton pump closely related to NADH dehydrogenases. J Biol Chem 275:17968-73 (2000) doi:10.1074/jbc.M000650200
